MAMLD1
Organism: Homo sapiens
Identifier: Q13495
Protein name: Mastermind-like domain-containing protein 1

Regulation collected from pathway and interaction resources:
Signalling regulators without a cited paper, each inhibits MAMLD1: PRKCI [KEGG]
AR (Androgen receptor) regulates transcription of MAMLD1 [HTRIdb; PMID 20610535]
E2F4 (Transcription factor E2F4) regulates transcription of MAMLD1 [HTRIdb; PMID 17531812]

Intercellular roles and location: intracellular